NPNT
Organism: Homo sapiens

Complexes listed under this subunit:
Npnt complex 1: FREM1, NPNT, FRAS1 [CellChatDB]